SynGO synapse annotation of Septin3
GO-CAM causal activity model. Organism: Mus musculus.
Rationale: Septin-3 is present at the presynapse (Figure S3), binds to autophagy proteins LC3B and GABARAPL2 (Figure 2,3), localizes to LC3B positive autophagic vesicles (Figure 7) and accumulates in primary neurons upon autophagy enhancement or blockade, similar to autophagy proteins (Figure 5,6).. Experimental description: supplemental figures; "Fig. S3 Electron micrographs of mouse brain slice" antibody: mouse anti-SEPT3, 1:50 (sc-74431, Santa Cruz)
Gene products: Septin3

Annotated activities:
1. activity of Septin3 [cell fractionation, cell-based assay, confocal microscopy, direct assay, electron microscopy, immunodetection assay, over expression analysis, pharmacological assay, qualitative western immunoblotting: PMID 35932293]
   part of: protein catabolic process at presynapse [PMID 35932293]